Reaction: 1-(5-Phosphoribosyl)imidazole-4-acetate + H2O <=> (1-Ribosylimidazole)-4-acetate + Orthophosphate
KEGG reaction R04479

Equation:
1-(5-Phosphoribosyl)imidazole-4-acetate + H2O <=> (1-Ribosylimidazole)-4-acetate + Orthophosphate

Compounds:
  H2O (C00001, H2O)
  Orthophosphate (C00009, H3PO4)
  1-(5-Phosphoribosyl)imidazole-4-acetate (C04437, C10H15N2O9P)
  (1-Ribosylimidazole)-4-acetate (C05131, C10H14N2O6)

Substrate-product pairs:
  1-(5-Phosphoribosyl)imidazole-4-acetate / (1-Ribosylimidazole)-4-acetate (RC00017)

Pathways:
  Histidine metabolism (map00340)
